Ortholog: MFS transporter, DHA1 family, tetracycline resistance protein
KEGG ortholog K08151
Symbol: tetA

[Functional classification]
* KEGG Orthology (KO) > Brite Hierarchies > Protein families: signaling and cellular processes > Transporters
* KEGG Orthology (KO) > Brite Hierarchies > Protein families: signaling and cellular processes > Antimicrobial resistance genes
* Transporters > Major facilitator superfamily (MFS) > Drug transporters > Drug:H+ antiporter-1 (12 spanner) (DHA1) family
* Antimicrobial resistance genes > Gene variants > Tetracycline resistance genes > Transporters

[Genes in model organisms]
* Pseudomonas aeruginosa PAO1: PA1131

[Cross-references]
* COG: COG2814
* TC: 2.A.1.2.4 2.A.1.2.38 2.A.1.2.39 2.A.1.2.41 2.A.1.2.68 2.A.1.2.75

[References]
* Fekete PZ et al. DNA sequence analysis of the composite plasmid pTC conferring virulence and antimicrobial resistance for porcine enterotoxigenic Escherichia coli. Int J Med Microbiol 302:4-9 (2012) doi:10.1016/j.ijmm.2011.07.003
